Pathway figure: Identification of the target genes and construction of its dynamic regulatory network
Paper: The Inhibitory Effects of Recombinant Hespintor Combined with Sorafenib on Transplanted Human Hepatoma in Nude Mice, and Transcriptional Regulation of Hespintor Based on RNA-Seq. Yong-Zhi Lun, et al. J Cancer. 2021;12(2):343-357. PMC7738984, F8
Text mining of the figure suggests these Homo sapiens genes: TACR1, SAA1, HP, C3, LCK, GNG13, HTR2A, GNGT2, ADCY8, EGF, EGFR
Text mining of the figure suggests these Mus musculus genes: Tacr1, Saa1, Hp, C3, Lck, Gng13, Htr2a, Gngt2, Adcy8, Egf, Egfr

Caption: Identification of the target genes and construction of its dynamic regulatory network. (A) Venn analysis results of the core genes, hub genes, and bottleneck genes; (B) Regulatory network of the target genes, in which the blue ellipse node and red round rectangle node represent the target gene and pathway, respectively, and the separate arrow line and solid line represent the target gene-pathway and target gene-target gene, respectively; (C) Model of the presumed mechanism of Hespintor inducing cell apoptosis via mitochondrial apoptosis pathway. Hespintor induced ROS via the mitochondrial apoptosis pathway. The medium-low concentration of ROS enhanced Lck expression and phosphorylation (p56lck), the latter of which activated p38-MAPK and EGF/EGFR pathway to promote uPA and uPAR expression; High concentration of ROS induced cell apoptosis.
